Caption: The possible mechanisms of action of Wu-Ling-San, Danggui-Buxue-Tang, or Danggui-Shaoyao-San on the amelioration of hyperglycemia-mediated renal injury in STZ-diabetic rats. The selected TCM formulas exhibit a renoprotective effect in an animal model of DN with an antihyperglycemic activity accompanied by suppression of AGE–RAGE signaling. These selected TCM formulas also protect the kidney of diabetic rats from oxidative damage by enhancing enzymatic antioxidative defense systems, thereby resulting in downregulation of NF-κB–TGF–β1-dependent pathway and, consequently, attenuation of ECM components such as fibronectin or type IV collagen expression in diabetic renal cortex tissue. ↓: decrease or reduction;↑: increase or enhance
Paper: The Selected Traditional Chinese Medicinal Formulas for Treating Diabetic Nephropathy: Perspective of Modern Science. Thing-Fong Tzeng, et al. J Tradit Complement Med. 2013 Jul-Sep;3(3):152-158. PMC3897216, F2
Pathway figure: The possible mechanisms of action of Wu-Ling-San, Danggui-Buxue-Tang, or Danggui-Shaoyao-San on the amelioration of hyperglycemia-mediated renal injury in STZ-diabetic rats
